VDR (vitamin D (1,25- dihydroxyvitamin D3) receptor)
Signalling relations curated in SPIKE. Organism: Homo sapiens.

- Member of: VitD3-VDR-RXRA (complex)
- Upstream: TP53 activates (+) VDR by transcription regulation [Riley 2008, PMID 18431400]
- Upstream: calciol activates (+) VDR by physical interaction [Kikuchi 2007, PMID 17433303]
- Downstream: VDR activates (+) CASP3 [Zou 2008, PMID 18259074]
- Downstream: VDR activates (+) GADD45G [Flores 2010, PMID 20739400]
- Downstream: VDR activates (+) CYP3A4 by transcription regulation [Drocourt 2002, PMID 11991950]
- Downstream: VDR activates (+) CYP2B6 by transcription regulation [Drocourt 2002, PMID 11991950]
- Downstream: VDR activates (+) CYP2C9 by transcription regulation [Drocourt 2002, PMID 11991950]
- Downstream: VDR activates (+) PLD1 by transcription regulation [Kikuchi 2007, PMID 17433303]
- Interacts with: NCOA6 (Y2H) [PMID 10866662, 17145710]; HNF4A [PMID 19106115]; HR [PMID 12847098]